An enzyme

Reaction
* 4-acetamidobutanoyl-CoA + H2O = acetate + 4-aminobutanoyl-CoA

Reactions in KEGG
* 4-Acetamidobutanoyl-CoA + H2O <=> Acetate + 4-Aminobutanoyl-CoA (R04056)

Substrates
* 4-acetamidobutanoyl-CoA; H2O

Products
* acetate; 4-aminobutanoyl-CoA

Name of this enzyme: 4-acetamidobutyryl-CoA deacetylase
EC 3.5.1.51
Class: Hydrolases > Acting on carbon-nitrogen bonds, other than peptide bonds > In linear amides
Systematic name: 4-acetamidobutanoyl-CoA amidohydrolase
Also called: aminobutyryl-CoA thiolesterase; deacetylase-thiolesterase

Comment
* The enzyme also hydrolyses 4-aminobutanoyl-CoA to aminobutanoate and coenzyme A.

History
* EC 3.5.1.51 created 1984

References
* Ohsugi M et al. Metabolism of L-beta-lysine by a Pseudomonas. Purification and properties of a deacetylase-thiolesterase utilizing 4-acetamidobutyryl CoA and related compounds. J Biol Chem 256:7642-51 (1981) PMID:6788773
